Curated chemical-gene interactions, Comparative Toxicogenomics Database
Organism: Mus musculus

The compound results in decreased activity of protein:
- Metap2 (PMID 31048375)

Effects on cell and tissue processes:
- [the compound inhibits the reaction [Norepinephrine results in decreased cellular response to norepinephrine stimulus]] inhibits the reaction [Norepinephrine results in increased aerobic respiration], in Adipocytes, Brown, Cells, Cultured (PMID 31048375)
- the compound promotes the reaction [Norepinephrine results in increased aerobic respiration], in Adipocytes, Brown, Cells, Cultured (PMID 31048375)
- the compound inhibits the reaction [Norepinephrine results in decreased cellular response to norepinephrine stimulus], in Adipocytes, Brown, Cells, Cultured (PMID 31048375)
- [the compound inhibits the reaction [Norepinephrine results in decreased cellular response to norepinephrine stimulus]] inhibits the reaction [Norepinephrine results in increased expression of UCP1 mRNA], in Adipocytes, Brown, Cells, Cultured (PMID 31048375)
- [Dietary Fats results in increased susceptibility to the compound] which affects fatty acid metabolic process, in Adipose Tissue, Brown (PMID 31048375)
- [[Dietary Fats results in increased susceptibility to the compound] which affects fatty acid metabolic process] which results in increased abundance of acylcarnitine, in Adipose Tissue, Brown (PMID 31048375)
- [[Dietary Fats results in increased susceptibility to the compound] which affects fatty acid metabolic process] which results in increased abundance of Ceramides, in Adipose Tissue, Brown (PMID 31048375)
- [[Dietary Fats results in increased susceptibility to the compound] which affects fatty acid metabolic process] which results in increased abundance of dihydroceramide, in Adipose Tissue, Brown (PMID 31048375)
- [[Dietary Fats results in increased susceptibility to the compound] which affects fatty acid metabolic process] which results in increased abundance of Fatty Acids, Nonesterified, in Adipose Tissue, Brown (PMID 31048375)
- [[Dietary Fats results in increased susceptibility to the compound] which affects fatty acid metabolic process] which results in increased abundance of Galactosylceramides, in Adipose Tissue, Brown (PMID 31048375)
- [[Dietary Fats results in increased susceptibility to the compound] which affects fatty acid metabolic process] which results in increased abundance of Glucosylceramides, in Adipose Tissue, Brown (PMID 31048375)
- [[Dietary Fats results in increased susceptibility to the compound] which affects fatty acid metabolic process] which results in increased abundance of Sphingomyelins, in Adipose Tissue, Brown (PMID 31048375)
- the compound promotes the reaction [Norepinephrine results in increased positive regulation of lipid catabolic process], in Adipocytes, Brown, Cells, Cultured (PMID 31048375)
- the compound results in decreased protein initiator methionine removal, in Adipose Tissue, Brown (PMID 31048375)

Compound: A357300 (MeSH C481161)
